taf3 (ZFIN:ZDB-GENE-030131-6406)
Organism: Danio rerio
Type: Gene Ontology causal activity model

Annotated activities:
- taf3 has DNA-binding transcription factor binding; input tbpl2 [physical interaction: PMID 19777587]
- taf3 acts causally upstream of or within hemopoiesis [mutant phenotype: PMID 19777587]
- taf3 acts causally upstream of or within regulation of muscle organ development [mutant phenotype: PMID 25866244]
- taf3 has transcription cis-regulatory region binding; input tbpl2 [physical interaction: PMID 19777587]
Other statements:
- taf3 (part of transcription factor TFIID complex) [sequence similarity: PMID 11438666]